isovitexin glycosides biosynthesis

Source: MetaCyc pathway diagram

Processes:
1. isovitexin + UDP-L-arabinose => isovitexin 2''-O-arabinoside + H+ + UDP
   catalysed by: isovitexin 2"-O-arabinosyltransferase (needs or is activated by Triton X-100, Mn2+, Mg2+) (inhibited by Ca2+, EDTA)
2. isovitexin 2''-O-arabinoside + UDP-α-D-galactose => isovitexin 2''-O-arabinosyl 7-O-galactoside + UDP
   catalysed by: isovitexin 7-O-galactosyltransferase (inhibited by Zn2+, Hg2+)
3. UDP-α-D-xylose + isovitexin => UDP + isovitexin-7-O-xyloside
   catalysed by: isovitexin 7- O-xylosyltrantferase
4. UDP-L-arabinose + isovitexin-7-O-xyloside => UDP + isovitexin 7-O-xylosyl 2''-O-arabinoside + H+
   catalysed by: isovitexin 2"-O-arabinosyltransferase (needs or is activated by Mg2+, Mn2+, EDTA) (inhibited by Triton X-100, Ca2+)
5. isovitexin + UDP-α-D-glucose => isovitexin 7-O-glucoside + UDP
   catalysed by: isovitexin 7-O-glucosyltransferase
6. UDP-β-L-rhamnose + isovitexin 7-O-glucoside => isovitexin-7-O-glucosyl-2''O-rhamnoside + H+ + UDP
   catalysed by: isovitexin 2''-O-rhamnoside 7-O-glucosyltransferase
7. isovitexin + UDP-α-D-glucose => H+ + isovitexin 2''-O-β-D-glucoside + UDP
   catalysed by: isovitexin β-glucosyltransferase
8. isovitexin 2''-O-β-D-glucoside + UDP-α-D-galactose => isovitexin 2''-O-β-D-glucosyl 7-O-galactoside + UDP
   catalysed by: isovitexin 7-O-galactosyltransferase
9. isovitexin + UDP-β-L-rhamnose => H+ + UDP + isovitexin 2''-O-rhamnoside
10. UDP-α-D-galactose + isovitexin => isovitexin 7-O-galactoside + UDP
   catalysed by: isovitexin 7-O-galactosyltransferase (inhibited by Zn2+, Hg2+); isovitexin 7-O-galactosyltransferase

Identifier: PWY-6024
